Reaction: H2O + Z-Gly-Pro-Leu-Gly-Pro <-> Z-Gly-Pro + Leu-Gly-Pro (SABIO-RK)
MetaNetX Reaction: MNXR132418

Bacillus thermoproteolyticus: thermolysin (EC 3.4.24.27), npr (P00800). Source: Thermolysin: kinetic study with oligopeptides (PMID 4993757).
  - Z-Gly-Pro-Leu-Gly-Pro + H2O => Leu-Gly-Pro + Z-Gly-Pro; rate law Michaelis-Menten; pH 7, 40 °C; concentration(unknown compound) 0.0004 mg/ml, Km(Z-Gly-Pro-Leu-Gly-Pro) 0.0133 M, kcat 41.6 s^-1, concentration(Z-Gly-Pro-Leu-Gly-Pro) 0 to 0.025 M